Kidamycin, Rubiflavinone C-1 biosynthetic gene cluster from Streptomyces sp. W2061 (MIBiG BGC0003114)

Organism: Streptomyces sp. W2061 (NCBI taxon 1883)
Biosynthetic class: PKS, Type II aromatic
Locus: ON993775.1, positions 1-61777. Evidence linking the locus to the compound: Knock-out studies [doi:10.3389/fbioe.2022.985696]
Annotation: completeness unknown, quality high, entry pending.

Compounds
- Kidamycin: C39H48N2O9, 688.3360 Da; class Aromatic polyketide; SMILES C/C=C(\C)/C1=CC(=O)C2=C(C=C3C(=C2O1)C(=O)C4=C(C3=O)C(=CC(=C4O)C5C[C@]([C@@H]([C@@H](O5)C)O)(C)N(C)C)C6C[C@H]([C@@H]([C@H](O6)C)O)N(C)C)C; bioactivity: anti-Gram-positive at 0.19 µg/mL, cytotoxic at 0.65 micromolar; structure evidence: NMR [doi:10.3389/fbioe.2022.985696]; database ids npatlas:NPA007362
- Rubiflavinone C-1: C24H18O5, 386.1154 Da; class Aromatic polyketide; SMILES C/C=C\C=C(\C)/C1=CC(=O)C2=C(C=C3C(=C2O1)C(=O)C4=C(C3=O)C=CC=C4O)C; bioactivity: cytotoxic at 10.0 micromolar; structure evidence: NMR [doi:10.3389/fbioe.2022.985696]; database ids npatlas:NPA006769

Genes, in cluster order
- kid1 (WAS29224.1; 505 aa, + strand): FAD dependent oxidoreductase. predicted role: biosynthetic, additional; domains DAO
- orf1 (WAS29216.1; 388 aa, - strand): Lipolytic protein G-D-S-L family
- orf2 (WAS29217.1; 628 aa, - strand): Beta-lactamase. predicted role: biosynthetic, additional
- orf3 (WAS29218.1; 369 aa, + strand): Enoyl-[acyl-carrier-protein] reductase
- kid2 (WAS29225.1; 516 aa, + strand): Acyl-CoA synthetase. predicted role: biosynthetic, additional; domain order AMP-binding
- kid3 (WAS29261.1; 375 aa, + strand): Acyl transferase family protein. predicted role: biosynthetic, additional
- kid4 (WAS29226.1; 405 aa, - strand): SAM-dependent methyltransferase. predicted role: biosynthetic, additional
- kid5 (WAS29227.1; 292 aa, + strand): Glucose-1-phosphate thymidyl transferase. predicted role: biosynthetic, additional; domains NTP_transf_3
- orf4 (WAS29219.1; 365 aa, - strand): Winged helix DNA-binding protein
- kid6 (WAS29228.1; 200 aa, + strand): NDP-4-keto-6-deoxyhexose 3,5-epimerase. predicted role: biosynthetic, additional; domains dTDP_sugar_isom
- kid7 (WAS29230.1; 382 aa, + strand): Glycosyl transferase. predicted role: biosynthetic, additional; domains MGT
- kid8 (WAS29233.1; 328 aa, + strand): dTDP-4-keto-6-deoxyhexose reductase. predicted role: biosynthetic, additional; domain order NAD_binding_4
- kid9 (WAS29229.1; 241 aa, - strand): NDP-aminohexose N,N-dimethyltransferase. predicted role: biosynthetic, additional
- kid10 (WAS29231.1; 407 aa, - strand): Cytochrome P450. predicted role: biosynthetic, additional; domains p450
- kid11 (WAS29234.1; 399 aa, - strand): FAD-dependent monooxygenase. predicted role: other
- orf5 (WAS29220.1; 519 aa, - strand): Putative secreted tripeptidylaminopeptidase. predicted role: biosynthetic, additional; domains PF00561
- kid12 (WAS29232.1; 357 aa, - strand): 3-oxoacyl ACP synthase. predicted role: biosynthetic; domains ksIII
- kid13 (WAS29236.1; 1319 aa, + strand): type I PKS. predicted role: biosynthetic; domain order PKS_AT - PKS_KS(Hybrid-KS) - PKS_AT - ACP
- kid14 (WAS29237.1; 2051 aa, + strand): Type I PKS. predicted role: biosynthetic; domain order PKS_KS(Modular-KS) - PKS_AT - PKS_DH - PKS_ER - PKS_KR - ACP
- kid15 (WAS29238.1; 311 aa, + strand): Cyclase/dehydrase. predicted role: biosynthetic, additional; domain order Polyketide_cyc2 - Polyketide_cyc2
- kid16 (WAS29240.1; 85 aa, + strand): Bifunctional cyclase dehydratase and ACP fusion. predicted role: biosynthetic, additional; domain order ACP
- kid17 (WAS29239.1; 385 aa, + strand): Acyl-ACP/-CoA dehydrogenase TcsD. predicted role: biosynthetic, additional; domains Acyl-CoA_dh_N, Acyl-CoA_dh_M, Acyl-CoA_dh_1
- kid18 (WAS29241.1; 405 aa, - strand): Keto synthase beta. predicted role: biosynthetic; domain order PKS_KS(Modular-KS)
- kid19 (WAS29235.1; 422 aa, - strand): Putative keto synthase alpha. predicted role: biosynthetic; domain order PKS_KS(Iterative-KS)
- Kid19-2 (WAS29242.1; 156 aa, + strand): anthrahydroquino-gamma-pyrone synthase. domain order Polyketide_cyc2
- Kid15-2 (WAS29243.1; 321 aa, + strand): 2,3-cyclase. predicted role: biosynthetic, additional
- kid20 (WAS29244.1; 259 aa, + strand): Keto reductase. predicted role: biosynthetic, additional; domain order PKS_KR
- kidR-1 (WAS29245.1; 301 aa, + strand): SARP-family transcription regulator protein. predicted role: regulatory
- orf7 (WAS29222.1; 140 aa, + strand): Actinorhodin biosynthesis protein ActVIA
- orf8 (WAS29221.1; 164 aa, - strand): Hypothetical protein TxnU3
- kidT-1 (WAS29246.1; 325 aa, + strand): ABC-transporter ATP-binding protein. predicted role: transport
- kidT-2 (WAS29247.1; 267 aa, + strand): ABC-transporter ATP-binding protein. predicted role: transport
- kid21 (WAS29248.1; 380 aa, + strand): Glycosyl transferase. predicted role: biosynthetic, additional; domains MGT
- kid22 (WAS29262.1; 372 aa, - strand): NDP-deoxyhexose 3-aminotransferase. predicted role: biosynthetic, additional; domains DegT_DnrJ_EryC1
- kid23 (WAS29250.1; 327 aa, - strand): NDP-4-keto-6-deoxyhexose reductase. predicted role: biosynthetic, additional
- kid24 (WAS29249.1; 237 aa, + strand): N,N-dimethyltransferase. predicted role: biosynthetic, additional
- orf9 (WAS29223.1; 216 aa, + strand): FMN-dependent NADH-azoreductase
- kidR-2 (WAS29251.1; 324 aa, - strand): transcription repressor
- kid25 (WAS29260.1; 274 aa, + strand): Hydroxylase. predicted role: other
- kid26 (WAS29259.1; 468 aa, + strand): 2,3-hexose dehydratase
- kid27 (WAS29258.1; 108 aa, + strand): Antibiotic biosynthesis monooxygenase
- kidT-3 (WAS29257.1; 761 aa, + strand): UvrA-like drug resistance protein. predicted role: transport
- kid28 (WAS29256.1; 338 aa, + strand): 6TDP-glucose 4,6-dehydratase. predicted role: biosynthetic, additional; domain order NAD_binding_4
- kid29 (WAS29255.1; 447 aa, + strand): Crotonyl-CoA carboxylase/reductase. predicted role: biosynthetic, additional; domain order PKS_ER
- kid30 (WAS29254.1; 501 aa, + strand): Fatty acyl-CoA synthetase. predicted role: biosynthetic, additional; domain order AMP-binding
- kidT-4 (WAS29253.1; 254 aa, - strand): Amino acid ABC transporter ATP-binding protein. predicted role: transport
- kidT-5 (WAS29252.1; 292 aa, - strand): ABC transporter substrate binding protein. predicted role: transport

References: doi:10.3389/fbioe.2022.985696, doi:10.7164/antibiotics.24.599, doi:10.7164/antibiotics.25.553, doi:10.1038/s41429-023-00643-w